A glycan

Properties
* Mass: 2372.2
* Composition: (Gal)4 (GlcNAc)6 (Man)3

The glycan described above: (Gal)4 (GlcNAc)6 (Man)3
KEGG glycan G04020

Cross-references
* CCSD
* GlyTouCan: G16325IK
* JCGGDB: JCGG-STR010640
